Organism: Rhizobium meliloti (strain 1021) (Ensifer meliloti) (Sinorhizobium meliloti)

Member: Transketolase, gene cbbT (RB0193), UniProt P58333, EC 2.2.1.1
  D-sedoheptulose 7-phosphate + D-glyceraldehyde 3-phosphate = aldehydo-D-ribose 5-phosphate + D-xylulose 5-phosphate [RHEA:10508]
  Cofactors: Mg(2+), Ca(2+), Mn(2+), Co(2+), thiamine diphosphate
  Evidence for the pathway: curator inference

Sub-pathway: D-ribose 5-phosphate from D-ribulose 5-phosphate (non-oxidative stage)
Step 1 of 1: Ribose-5-phosphate isomerase A, gene rpiA (R01856), UniProt Q92PB8, EC 5.3.1.6
  aldehydo-D-ribose 5-phosphate = D-ribulose 5-phosphate [RHEA:14657]
  Evidence for the pathway: by sequence model

Sub-pathway: D-glyceraldehyde 3-phosphate and beta-D-fructose 6-phosphate from D-ribose 5-phosphate and D-xylulose 5-phosphate (non-oxidative stage)
Step 2 of 3: Transaldolase, gene tal (R03040), UniProt Q92LK3, EC 2.2.1.2
  D-sedoheptulose 7-phosphate + D-glyceraldehyde 3-phosphate = D-erythrose 4-phosphate + beta-D-fructose 6-phosphate [RHEA:17053]
  Location: Cytoplasm
  Function: Transaldolase involved in the non-oxidative phase in the pentose phosphate pathway. Catalyzes the reversible conversion of sedoheptulose-7-phosphate and D-glyceraldehyde 3-phosphate into erythrose-4-phosphate and beta-D-fructose 6-phosphate. Transaldolase is important for the balance of metabolites in the pentose-phosphate pathway.
  Evidence for the pathway: by sequence model

Sub-pathway: D-ribulose 5-phosphate from D-glucose 6-phosphate (oxidative stage)
Step 1 of 3: Glucose-6-phosphate 1-dehydrogenase, gene zwf (R00704), UniProt Q9Z3S2, EC 1.1.1.49
  D-glucose 6-phosphate + NADP(+) = 6-phospho-D-glucono-1,5-lactone + NADPH + H(+) [RHEA:15841]
  Evidence for the pathway: by sequence model
Step 2 of 3: 6-phosphogluconolactonase, gene pgl (R00703), UniProt Q9Z3S1, EC 3.1.1.31
  6-phospho-D-glucono-1,5-lactone + H2O = 6-phospho-D-gluconate + H(+) [RHEA:12556]

Pathway: pentose phosphate pathway (carbohydrate degradation) in Rhizobium meliloti (strain 1021) (Ensifer meliloti) (Sinorhizobium meliloti).
